Automatic matches of the figure's words to Homo sapiens gene names (unchecked): CD44, VWF, CHAD, DMP1, CD36, DSP, CD47, NOTUM, NLK, APC, SOST, BAMBI, STOM, INVS, RYK

Caption: Differential gene pathway analysis. Green indicates upregulated or active interactions and red indicates downregulated or repressed interactions. (a) ECM: extracellular matrix, Syndecan: transmembrane proteins, Perlecan: string-beaded proteoglycan. (b) Frizzled: for the receptor for the Wnt gene, PPARδ (PPARD): peroxisome proliferator–activated receptor δ
Paper: The effect and mechanism of human amniotic mesenchymal stem cells on scar formation in rat uterine incision. Caixi Li, et al. Cell Transplant. 2025;34(NA). PMC12678918, F7
Pathway figure: Differential gene pathway analysis
